Type: chemical
Organism: Homo sapiens

Targets:
[this chemical] down-regulates CDK2 by chemical inhibition. Other
[this chemical] down-regulates the activity of CDK2 by chemical inhibition. PMID 22037378
[this chemical] down-regulates CDK7 by chemical inhibition. Other
[this chemical] down-regulates CDK9 by chemical inhibition. Other

Regulator: N-(5-{[(5-tert-butyl-1,3-oxazol-2-yl)methyl]sulfanyl}-1,3-thiazol-2-yl)piperidine-4-carboxamide
Identifier: CHEBI:91399